Text mining of the figure suggests these Homo sapiens genes: EZH2, MTOR, PTEN, BAX, XIAP, WAS, STAT3, BID

Caption: Schematic diagram of apoptotic mechanisms of various natural products against pancreatic cancer. The intrinsic apoptotic pathway is regulated primarily by anti-apoptotic Bcl-2 family of proteins. Bcl-2 inhibits release of mitochondrial cytochrome c. Cytochrome c which is released from the mitochondrial intermembrane forms the apoptosome complex in the cytosol with Apaf-1 and procaspase-9, leading to caspase-9 activation. Caspase-9 then activates effector caspases, resulting in some cleavages of cellular proteins and finally cell death by apoptosis. Several natural products such as 8-Chrysoeriol, Elemene, EEIHL, Moringa aqueous leaf extract, Piperlongumine, TFAE, PS, SSBE, F1, F35, DMC, SN, MGDG, sugiol, Crocetinic acid, Coix seed emulsion, Hydroxychavicol, and Eucalyptus microcorys down-regulated Bcl-2. Dicatenarin, Skyrin, H3, DMC, MGDG, Rottlerin, S. chinensis polyphenol-rich extract induced cytochrome c release to the cytosol. Some drugs affected on caspase-3, 8, and 9 straight without going through the process. Meanwhile, MAPKs signaling pathway, stimulated by ROS, could also inhibit anti-apoptotic Bcl-2 proteins. In addition to MAPKs, several processes triggered by ROS act directly or indirectly on apoptosis.
Paper: Natural Products for Pancreatic Cancer Treatment: From Traditional Medicine to Modern Drug Discovery. Ahyeon Kim, et al. Nutrients. 2021 Nov;13(11):3801. PMC8625071, F1
Pathway figure: Natural Products for Pancreatic Cancer Treatment: From Traditional Medicine to Modern Drug Discovery
